hCeO2@CA-074Me Nanoparticles Alleviate Inflammation and Improve Osteogenic Microenvironment by Regulating the CTSB-NLRP3 Signaling Pathway
PMC11721695

Candidate Homo sapiens genes, from OCR of the figure and alias matching: CTSB, RUNX2, NLRP3
